SynGO synapse annotation of Dvl1
Organism: Mus musculus
Type: Gene Ontology causal activity model
Rationale: [Fig.3: "Cortical interneurons from constitutive Dact1 mutant mice have fewer excitatory synapses on primary dendrites" Fig.4: "Reduction of excitatory synapses in Dact1 mutant cortical interneurons is cell-autonomous" - "In summary, we found significant reductions in the number of excitatory synapses on cultured cortical interneurons from IDact1-KO mutants, in which only interneurons have lost Dact1, while the number of inhibitory synapses on these dendrites showed a non-significant trend toward reduced numbers. " Fig.5: "Interneuron-specific Dact1 mutant mice (IDact1-KO) have fewer excitatory and inhibitory synapses along cortical interneuron dendrites" - "Interestingly, compared to results obtained in primary culture, in vivo there was a more pronounced and significant decrease (by ~23%) in the number of inhibitory synapses along dendrites of mutant interneurons compared to controls (co-localized inhibitory pre-synaptic (VGAT) and post-synaptic (Gephyrin) puncta: 3.62±0.30 per 10 um in IDact1-KO versus 4.69±0.43 in control, p=0.0471) (Figure 5F, G). For excitatory synapses, the results obtained in vivo were similar to in vitro: there were significant reductions (by ~28%) in the number of excitatory synapses along dendrites of mutant interneurons compared to controls (co-localized excitatory pre-synaptic (VGLUT1) and post-synaptic (PSD95) puncta: 4.62±0.64 per 10 um in IDact1-KO versus 6.42±0.52 in control, p=0.0368) (Figure 5F', G'). "] Fig.6: "Interneuron-specific expression of Dact1, Dvl1, or DISC1 rescues excitatory synapse numbers in IDact1-KO interneurons" - "The cytoplasmic Dvl1 protein is a direct binding partner of Dact1 [21], [34], is a core Wnt pathway component [48], and has been shown to regulate both presynaptic assembly and the postsynaptic formation of excitatory synapses [17], [20]. Similar to rescue with Dact1 itself, recombinant expression of Dvl1 in IDact1-KO interneurons fully rescued excitatory synapse numbers (PSD95 puncta: 5.11±0.57 per 10 um in IDact1-KO + IS-lentivirus (Dvl1), versus 2.85±0.24 in IDact1-KO + IS-lentivirus (empty), p<0.0001) (Figure 6B, C closed bar iii vs. i)." - "Provocatively, recombinant expression of mouse DISC1 in IDact1-KO interneurons partially rescued excitatory synapse numbers (PSD95 puncta: 4.04±0.42 per 10 um in IDact1-KO + IS-lentivirus (DISC1), versus 2.85±0.24 in IDact1-KO + IS-lentivirus (empty), p=0.0143) (Figure 6B, C closed bar v vs. i).". Experimental description: - "All mice were deeply anesthetized and decapitated ..." - ": mouse Dact1, Rac1-CA (G12V; University of Missouri-Rolla cDNA Resource Center), HA-tagged mouse Dvl1, or HA-tagged mouse DISC1."

Annotated activities:
1. activity of Dvl1 [cell-based assay, confocal microscopy, over expression analysis: PMID 23826333]
   part of: regulation of postsynapse organization (occurs in glutamatergic synapse (part of cerebral cortex)) [PMID 23826333]

Gene products: Dvl1